PARP10 (Homo sapiens): relations recorded in PhosphoSitePlus

PARP10 has its phosphorylation controlled by CDK2 [PMID 16455663]; PLK1 [PMID 32060423].